GSPT1 (G1 to S phase transition 1)
Signalling relations curated in SPIKE. Organism: Homo sapiens.

Upstream: MYC activates (+) GSPT1 by transcription regulation. MYC putative target genes [Zeller 2006, PMID 17093053]
Downstream: GSPT1 inhibits (-) IAP-fam by physical interaction [Jin 2005, PMID 15725726]
Interacts with: GABARAPL2 (Y2H) [PMID 17145710]; SAP18 (Y2H) [PMID 17145710]; BECN1 (IP) [PMID 20562859]; ETF1 (IP) [PMID 16713569, 18256688]; EEF2 (IP) [PMID 16713569]; NR2E1 (IP) [PMID 16713569]; TRAF6 (Y2H) [PMID 17145710]; GRAP (IP) [PMID 16713569]; IKBKE (Y2H) [PMID 17145710]; PABPC1 (IP) [PMID 16713569, 18256688]; XIAP (IP) [PMID 16713569]; HLA-B (Y2H) [PMID 17145710]; ARF6 (Y2H) [PMID 17145710]; VHL (Y2H) [PMID 17145710]; BCAR3 (Y2H) [PMID 17145710]; UPF1 (IP) [PMID 18256688]; BIRC2 (IP) [PMID 16713569]; PRKAB1 (Y2H) [PMID 17145710]; MCC (Y2H) [PMID 17145710]; BIRC3 (IP) [PMID 16713569]; TNFRSF10D (Y2H) [PMID 17145710]; CCNC (IP) [PMID 16713569]; ATXN1 (IP) [PMID 16713569]